# Secreted
Organism: Homo sapiens
Source: OPM, membrane

Members (23):
ADM, CALCR, COL16A1, DCD, EDNRA, GCGR, GRP, GSDMD, HAMP, HCRT, IGKV1-13, KNG1, MLNR, MMP7, MT-RNR2, NMBR, NTSR1, PENK, PI3, POLR3GL, SPON2, SST, TAC4